EC 3.1.6.3: glycosulfatase (BRENDA)
Reaction: D-glucose 6-sulfate + H2O = D-glucose + sulfate
Class: Hydrolases > Acting on ester bonds > Sulfuric-ester hydrolases
Synonyms: More, glucosulfatase, sulfatase, glyco-, glycosulfatase
KEGG pathways: Sphingolipid metabolism

Protein in Charonia lampas: studied in [Lloyd 1966, Hatanaka 1976b, Hatanaka 1975]; mollusc, glycosulfatase I and II differ in carbohydrate moieties [Hatanaka 1976a]
Substrates and products in Charonia lampas: D-glucose-3-O-sulfate + H2O -> D-glucose + sulfate [Lloyd 1966, Hatanaka 1976b]; D-glucose-6-sulfate + H2O -> D-glucose + sulfate [Lloyd 1966, Hatanaka 1976a, Hatanaka 1976b, Hatanaka 1975]; mono-, di-, and tri-sulfate substituted monosaccharides and disaccharides [Lloyd 1966]; D-glucose 3-sulfate + H2O -> D-glucose + sulfate [Hatanaka 1976b]; sulfate ester bonds at position 3 of galactose moiety of sulfatide and semilipid scarcely hydrolyzed [Hatanaka 1976b]; N-acetyl-D-glucosamine 6-sulfate + H2O -> N-acetyl-D-glucosamine + sulfate [Hatanaka 1976b]
Inhibitors (-) in Charonia lampas: PO43- [Lloyd 1966, Hatanaka 1976a]; SO42- [Hatanaka 1976a]
KM in Charonia lampas: 25 mM for glucose 6-sulfate [Hatanaka 1976a, Hatanaka 1976b]; 11.8 mM for N-acetyl-D-glucosamine 6-sulfate [Hatanaka 1976b]; 29.4 mM for D-glucose 3-sulfate [Hatanaka 1976b]
Specific activity in Charonia lampas: 2.2 µmol/min/mg [Hatanaka 1976a]
Source tissue in Charonia lampas: visceral hump [Lloyd 1966]; liver [Hatanaka 1976a]
Post-translational modification in Charonia lampas: glycoprotein (glycosulfatase I and II differ in carbohydrate moieties) [Hatanaka 1976a]
Molecular weight in Charonia lampas: 79000 Da (gel filtration, glycosulfatase I) [Hatanaka 1976a]; 112000 Da (gel filtration, glycosulfatase II) [Hatanaka 1976a]
pH optimum in Charonia lampas: 5.5-5.6 [Lloyd 1966, Hatanaka 1976a, Hatanaka 1976b]

Protein in Littorina littorea: mollusc [Lloyd 1966]
Substrates and products in Littorina littorea: D-galactose-6-O-sulfate + H2O -> D-galactose + sulfate [Lloyd 1966]; D-glucose-3-O-sulfate + H2O -> D-glucose + sulfate [Lloyd 1966]; D-glucose-6-sulfate + H2O -> D-glucose + sulfate [Lloyd 1966]; mono-, di-, and tri-sulfate substituted monosaccharides and disaccharides [Lloyd 1966]
Metals and ions in Littorina littorea: MgCl2 (increases activity) [Lloyd 1966]; MnCl2 (increases activity) [Lloyd 1966]
Inhibitors (-) in Littorina littorea: diphosphate [Lloyd 1966]; F- [Lloyd 1966]; PO43- [Lloyd 1966]; Semicarbazide [Lloyd 1966]
KM in Littorina littorea: 17 mM for D-glucose 6-O-sulfate [Lloyd 1966]; 30 mM for D-glucose 3-O-sulfate [Lloyd 1966]
Specific activity in Littorina littorea: 0.36 µmol/min/mg [Lloyd 1966]
Source tissue in Littorina littorea: visceral hump [Lloyd 1966]
pH optimum in Littorina littorea: 5.2 (D-galactose 6-O-sulfate) [Lloyd 1966]; 5.5-5.6 (D-glucose 6-O-sulfate) [Lloyd 1966]; 5.7-5.9 (D-glucose 3-O-sulfate) [Lloyd 1966]
Purification in Littorina littorea: partial [Lloyd 1966]

Protein in Prevotella sp.: studied in [Roberton 1993, Robertson 1997]
Substrates and products in Prevotella sp.: D-glucose-6-sulfate + H2O -> D-glucose + sulfate [Roberton 1993, Robertson 1997]; N-acetyl-D-glucosamine 6-sulfate + H2O -> N-acetyl-D-glucosamine + sulfate [Roberton 1993, Robertson 1997]
Inhibitors (-) in Prevotella sp.: HgCl2 (weak) [Roberton 1993]; no inhibition by iodacetamide [Roberton 1993]; p-hydroxymercuribenzoate [Roberton 1993]
KM in Prevotella sp.: 60 mM for glucose 6-sulfate [Roberton 1993]
Specific activity in Prevotella sp.: 1.9 µmol/min/mg [Roberton 1993]
Localisation in Prevotella sp.: periplasm [Roberton 1993, Robertson 1997]; cytoplasm [Robertson 1997]
Source tissue in Prevotella sp.: colon [Roberton 1993]
Subunits in Prevotella sp.: dimer (2 * 58000, SDS-PAGE) [Roberton 1993]
Molecular weight in Prevotella sp.: 58000 Da (2 * 58000, SDS-PAGE) [Roberton 1993]; 111000 Da (gel filtration) [Roberton 1993]
pH optimum in Prevotella sp.: 7 (periplasm) [Robertson 1997]; 7.4 (cytoplasm) [Robertson 1997]
Stability in Prevotella sp.: unstable to freezing [Roberton 1993]
Storage in Prevotella sp.: 4°C, 20 mM phosphate buffer, pH 7.4, 2-mercaptoethanol, 1-3 months, 92-74% of original activity [Roberton 1993]

Protein in Helicobacter pylori: studied in [Slomiany 1992, Slomiany 1993b, Robertson 1997]
Substrates and products in Helicobacter pylori: D-glucose-6-sulfate + H2O -> D-glucose + sulfate [Slomiany 1992, Robertson 1997]; galactose-6-sulfate + H2O -> galactose + sulfate [Slomiany 1992, Slomiany 1993b, Robertson 1997]; galactosylceramide sulfate + H2O -> galactosylceramide + sulfate [Slomiany 1992]; lactosylceramide sulfate + H2O -> lacotsylceramide + sulfate [Slomiany 1992]; sulfates mucus glycoprotein, oligosaccharides containing N-acetylglucosamine-6-sulfate, oligosaccharides containing galactose-6-sulfate [Slomiany 1992, Slomiany 1993b]; N-acetyl-D-glucosamine 6-sulfate + H2O -> N-acetyl-D-glucosamine + sulfate [Slomiany 1992, Slomiany 1993b, Robertson 1997]
Activators (+) in Helicobacter pylori: CaCl2 (100 mM activates) [Slomiany 1992, Slomiany 1993b]; Triton X-100 (0.3% activates) [Slomiany 1992, Slomiany 1993b]
Inhibitors (-) in Helicobacter pylori: nicetapone [Slomiany 1993b]
Localisation in Helicobacter pylori: extracellular [Slomiany 1992, Slomiany 1993b]
Source tissue in Helicobacter pylori: mucosa [Slomiany 1992]
Subunits in Helicobacter pylori: ? * 30000, SDS-PAGE [Slomiany 1993b]
Molecular weight in Helicobacter pylori: 30000 Da (? * 30000, SDS-PAGE) [Slomiany 1993b]
pH optimum in Helicobacter pylori: 5.7 [Slomiany 1992, Slomiany 1993b, Robertson 1997]

Protein in Patella vulgata: common limpet [Lloyd 1967, Lloyd 1968b, Lloyd 1971]
Substrates and products in Patella vulgata: D-galactose-6-O-sulfate + H2O -> D-galactose + sulfate [Lloyd 1967]; D-glucose-6-sulfate + H2O -> D-glucose + sulfate [Lloyd 1967]; D-mannose-6-sulfate + H2O -> D-mannose + sulfate [Lloyd 1967]; L-fucose 2-sulfates + H2O -> L-fucose + sulfate [Lloyd 1971]; L-fucose 3-sulfate + H2O -> L-fucose + sulfate [Lloyd 1971]; L-fucose 4-sulfate + H2O -> L-fucose + sulfate [Lloyd 1971]
Inhibitors (-) in Patella vulgata: Borate [Lloyd 1967]; PO43- [Lloyd 1967]
Source tissue in Patella vulgata: visceral hump [Lloyd 1967, Lloyd 1971]
Storage in Patella vulgata: -20°C, 12 months, 78% of original activity [Lloyd 1968b]; 4°C, 12 months, 76% of original activity [Lloyd 1968b]; 4°C, over P2O5, 12 months, 69% of original activity [Lloyd 1968b]

Protein in Trichoderma viride: mould [Lloyd 1968a]
Substrates and products in Trichoderma viride: D-galactose-6-O-sulfate + H2O -> D-galactose + sulfate [Lloyd 1968a]; D-glucose-3-O-sulfate + H2O -> D-glucose + sulfate (not enzyme from Trichoderma viride) [Lloyd 1968a]; D-glucose-6-sulfate + H2O -> D-glucose + sulfate [Lloyd 1968a]
Source tissue in Trichoderma viride: mycelium [Lloyd 1968a]
pH optimum in Trichoderma viride: 7.3 [Lloyd 1968a]
pH range in Trichoderma viride: 6.5-9 (pH 6.5: 10-20% of activity maximum, pH 9.0: 30-40% of activity maximum) [Lloyd 1968a]
Temperature optimum in Trichoderma viride: 28 °C [Lloyd 1968a]
Temperature range in Trichoderma viride: 22-37 °C (22°C: 25% of activity maximum, 37°C: about 35% of activity maximum) [Lloyd 1968a]
Storage in Trichoderma viride: mycelium extract, freeze-dried, 3 months [Lloyd 1968a]

Protein in Pseudomonas carrageenovora: studied in [McLean 1979]
Substrates and products in Pseudomonas carrageenovora: neocarrabiose 4-O-sulfate + H2O -> neocarrabiose + sulfate [McLean 1979]; neocarratetraose 4-O-sulfate + H2O -> neocarratetraose + sulfate [McLean 1979]
Inhibitors (-) in Pseudomonas carrageenovora: PO43- [McLean 1979]
Localisation in Pseudomonas carrageenovora: soluble [McLean 1979]
Subunits in Pseudomonas carrageenovora: ? * 55000, SDS-PAGE [McLean 1979]
Molecular weight in Pseudomonas carrageenovora: 55000 Da (? * 55000, SDS-PAGE) [McLean 1979]
pH optimum in Pseudomonas carrageenovora: 7 [McLean 1979]
pH range in Pseudomonas carrageenovora: 6-9 (pH 6.0: about 75% of activity maximum, pH 9.0: about 5% of activity maximum) [McLean 1979]

Protein in Porphyromonas gingivalis: studied in [Slomiany 1993a]
Substrates and products in Porphyromonas gingivalis: galactosylceramide sulfate + H2O -> galactosylceramide + sulfate [Slomiany 1993a]; lactosylceramide sulfate + H2O -> lacotsylceramide + sulfate [Slomiany 1993a]
Localisation in Porphyromonas gingivalis: extracellular [Slomiany 1993a]
Subunits in Porphyromonas gingivalis: ? * 38000, SDS-PAGE [Slomiany 1993a]
Molecular weight in Porphyromonas gingivalis: 38000 Da (? * 38000, SDS-PAGE) [Slomiany 1993a]
pH optimum in Porphyromonas gingivalis: 6 [Slomiany 1993a]

Protein in [Ruminococcus] torques: studied in [Corfield 1992, Robertson 1997]
Substrates and products in [Ruminococcus] torques: beta-galactosyl-6-O-sulfate (1-4)-glucitol + H2O -> beta-galactosyl-(1-4)glucitol [Corfield 1992, Robertson 1997]
Specific activity in [Ruminococcus] torques: 0.2 µmol/min/mg [Corfield 1992]; 0.44 µmol/min/mg [Corfield 1992]
Source tissue in [Ruminococcus] torques: colon [Corfield 1992]
pH optimum in [Ruminococcus] torques: 5 [Robertson 1997]

Protein in Bifidobacterium sp.: studied in [Corfield 1992]
Substrates and products in Bifidobacterium sp.: beta-galactosyl-6-O-sulfate (1-4)-glucitol + H2O -> beta-galactosyl-(1-4)glucitol [Corfield 1992]
Specific activity in Bifidobacterium sp.: 0.1 µmol/min/mg [Corfield 1992]; 0.91 µmol/min/mg [Corfield 1992]
Source tissue in Bifidobacterium sp.: colon [Corfield 1992]

Protein in Bos taurus: sulfatase A of ox liver also has glycosulfatase activity [Roy 1982]
Substrates and products in Bos taurus: D-glucopyranose and D-galactopyranose 2-, 3-, 4- and 6-sulfates, sulfatase A of ox liver also has glycosulfatase activity [Roy 1982]
Source tissue in Bos taurus: liver (sulfatase A of ox liver also has glycosulfatase activity) [Roy 1982]
Names used in Bos taurus: sulfatase A of ox liver also has glycosulfatase activity [Roy 1982]

Protein in Clostridium septicum: enzyme production occurs only in swarm cells at low dilution rates in mucin-limited cultures [Macfarlane 2001]
Substrates and products in Clostridium septicum: D-glucose-6-sulfate + H2O -> D-glucose + sulfate [Macfarlane 2001]
Inhibitors (-) in Clostridium septicum: D-glucose (enzyme activity is suppressed by readily fermentable carbon sources such as glucose) [Macfarlane 2001]
Names used in Clostridium septicum: glycosulfatase [Macfarlane 2001]

Protein in Prevotella sp. RS2: studied in [Roberton 1993]
Substrates and products in Prevotella sp. RS2: D-glucose-6-sulfate + H2O -> D-glucose + sulfate [Roberton 1993]; N-acetyl-D-glucosamine 6-sulfate + H2O -> N-acetyl-D-glucosamine + sulfate [Roberton 1993]

Protein in Bacteroides thetaiotaomicron: studied in [Robertson 1997]
Substrates and products in Bacteroides thetaiotaomicron: D-glucose-6-sulfate + H2O -> D-glucose + sulfate [Robertson 1997]
pH optimum in Bacteroides thetaiotaomicron: 5 [Robertson 1997]

Protein in Bifidobacterium sp. VIII-210 / Bifidobacterium sp. VIII-240 / [Ruminococcus] torques VIII-239: studied in [Corfield 1992]
Substrates and products in Bifidobacterium sp. VIII-210 / Bifidobacterium sp. VIII-240 / [Ruminococcus] torques VIII-239: beta-galactosyl-6-O-sulfate (1-4)-glucitol + H2O -> beta-galactosyl-(1-4)glucitol [Corfield 1992]

Protein in [Ruminococcus] torques IX-70: studied in [Corfield 1992, Robertson 1997]
Substrates and products in [Ruminococcus] torques IX-70: beta-galactosyl-6-O-sulfate (1-4)-glucitol + H2O -> beta-galactosyl-(1-4)glucitol [Corfield 1992, Robertson 1997]

References:
[Lloyd 1966] Lloyd, A.G. Glucosulfatases from molluscs (1966), Methods Enzymol., 8, 670-677.
[Hatanaka 1976a] Hatanaka, H.; Ogawa, Y.; Egami, F. Two glycosulfatases from the liver of a marine gastropod, Charonia lampas. Partial purification and properties (1976), J. Biochem., 79, 27-34.
[Hatanaka 1976b] Hatanaka, H.; Ogawa, Y.; Egami, F. Arylsulphatase and glycosulphatase of Charonia lampas. Substrate specificity towards sugar sulphate derivatives (1976), Biochem. J., 159, 445-448.
[Hatanaka 1975] Hatanaka, H.; Ogawa, Y.; Egami, F.; Ishizuka, I.; Nagai, Y. Sulfatide and seminolipid as substrates of Charonia lampas arylsulfatase (1975), J. Biochem., 78, 427-429.
[Lloyd 1968a] Lloyd, A.G.; Large, P.J.; Davies, M.; Olavesen, A.H.; Dodgsen, K.S. The glycosulphatase of Trichoderma viride (1968), Biochem. J., 108, 393-399.
[Lloyd 1967] Lloyd, P.F.; Fielder, R.J. Separation of glycosulphatase and chondrosulphatase from Patella vulgata (1967), Biochem. J., 165, 33-34.
[Lloyd 1968b] Lloyd, P.F.; Stuart, C.H. Deactivation of glycosulphatase during storage and after purification on sephadex and carboxymethylcellulose columns (1968), Biochem. J., 107, 7-7.
[Lloyd 1971] Lloyd, P.F.; Forrester, P.F. Desulphation of L-fucose monosulphates by an enzyme from Patella vulgata (1971), Biochem. J., 124, 21.
[McLean 1979] McLean, M.W.; Williamson, F.B. Glycosulphatase from Pseudomonas carrageenovora. Purification and some properties (1979), Eur. J. Biochem., 101, 497-505.
[Roy 1982] Roy, A.B.; Turner, J. The sulphatase of ox liver. XXIV. The glycosulphatase activity of sulphatase a (1982), Biochim. Biophys. Acta, 704, 366-373.
[Roberton 1993] Roberton, A.M.; McKenzie, C.G.; Sharff, N.; Stubbs, L.B. A glycosulphatase that removes sulphate from mucus glycoprotein (1993), Biochem. J., 293, 683-689.
[Corfield 1992] Corfield, A.P.; Wagner, S.A.; Clamp, J.R.; Kriaris, M.S.; Hoskins, L.C. Mucin degradation in the human colon: Production of sialidase, sialate O-acetylesterase, N-acetylneuraminate lyase, arylesterase, and glycosulfatase activities by strains of fecal bacteria (1992), Infect. Immun., 60, 3971-3978.
[Slomiany 1993a] Slomiany, B.L.; Murty, V.L.N.; Piotrowski, J.; Liau, Y.H.; Slomiany, A. Glycosulfatase activity of Porphyromonas gingivalis. A bacterium associated with periodontal disease (1993), Biochem. Mol. Biol. Int., 29, 973-980.
[Slomiany 1992] Slomiany, B.L.; Murty, V.L.N.; Piotrowski, J.; Liau, Y.H.; Sundaram, P.; Slomiany, A. Glycosulfatase activity of Helicobacter pylori towards gastric mucin (1992), Biochem. Biophys. Res. Commun., 183, 506-513.
[Slomiany 1993b] Slomiany, B.L.; Murty, V.L.N.; Piotrowsky, J.; Morita, M.; Slomiany, A. Glycosulfatase activity of Helicobacter pylori towards gastric sulfomucin: Effect of nitecapone (1993), J. Physiol. Pharmacol., 44, 7-16.
[Robertson 1997] Robertson, A.M.; Wright, D.P. Bacterial glycosulphatases and sulphomucin degradation (1997), Can. J. Gastroenterol., 11, 361-366.
[Macfarlane 2001] Macfarlane, S.; Hopkins, M.J.; Macfarlane, G.T. Toxin synthesis and mucin breakdown are related to swarming phenomenon in Clostridium septicum (2001), Infect. Immun., 69, 1120-1126.